MNXR119512: reaction in the MetaNetX namespace

Reaction: Lambertine + NADP(+) = berberine + NADPH
Mass and charge balanced.
Compounds:
- Lambertine (MNXM127206; chebi:192073), C20H19NO4, charge 0, SMILES COC1=C(OC)C2=C(C=C1)C=C1C3=C(C=C4OCOC4=C3)CCN1C2
- NADP(+) (MNXM5; chebi:58349), C21H25N7O17P3, charge -3, SMILES NC(=O)C1=CC=C[N+]([C@@H]2O[C@H](COP(=O)([O-])OP(=O)([O-])OC[C@H]3O[C@@H](N4C=NC5=C4N=CN=C5N)[C@H](OP(=O)([O-])[O-])[C@@H]3O)[C@@H](O)[C@H]2O)=C1
- berberine (MNXM1416; chebi:16118), C20H18NO4, charge 1, SMILES COC1=C(OC)C2=C[N+]3=C(C=C2C=C1)C1=C(C=C2OCOC2=C1)CC3
- NADPH (MNXM738702; chebi:57783), C21H26N7O17P3, charge -4, SMILES NC(=O)C1=CN([C@@H]2O[C@H](COP(=O)([O-])OP(=O)([O-])OC[C@H]3O[C@@H](N4C=NC5=C4N=CN=C5N)[C@H](OP(=O)([O-])[O-])[C@@H]3O)[C@@H](O)[C@H]2O)C=CC1

The same reaction in each source database:
- MetaCyc RXN-15640: berberine + NADPH => 7,8-dihydroberberine + NADP+
- ModelSEED rxn43877: NADPH + Berberine = NADP + 7,8-dihydroberberine
